Complex: IGF1-IGFBP3-ALS complex
Species: Homo sapiens
Database: CORUM
Description: Circulating levels of IGF-I, IGFBP-3 and ALS, and their degree of association in the ternary complex in the fetus increased with gestational age.
Functions: response to stimulus
Disease: IGF1 is implicated in the pathophysiology of pre-eclampsia.
Cell line: maternal serum
Purification: affinity chromatography technology
Reference: PMID 9795367

Subunits (3):
- IGF1 (insulin like growth factor 1): Insulin-like growth factor 1
- IGFALS (insulin like growth factor binding protein acid labile subunit): Insulin-like growth factor-binding protein complex acid labile subunit
- IGFBP3 (insulin like growth factor binding protein 3): Insulin-like growth factor-binding protein 3
